# dTDP-3-amino-2,3,6-trideoxy-4-keto-D-glucose <=> dTDP-3-amino-4-oxo-2,3,6-trideoxy-L-allose
KEGG reaction R11138

## Equation
dTDP-3-amino-2,3,6-trideoxy-4-keto-D-glucose <=> dTDP-3-amino-4-oxo-2,3,6-trideoxy-L-allose

## Compounds
  dTDP-3-amino-2,3,6-trideoxy-4-keto-D-glucose (C12318, C16H25N3O13P2)
  dTDP-3-amino-4-oxo-2,3,6-trideoxy-L-allose (C21137, C16H25N3O13P2)

## Substrate-product pairs
  dTDP-3-amino-2,3,6-trideoxy-4-keto-D-glucose / dTDP-3-amino-4-oxo-2,3,6-trideoxy-L-allose (RC01518)

## Pathways
  Staurosporine biosynthesis (map00404)
  Biosynthesis of secondary metabolites (map01110)
  Biosynthesis of nucleotide sugars (map01250)

## Orthologs
  5-epimerase (evaD, eryBVII, K16438)

## Comment
  unclear reaction
